Interferon system
Immune Response to Dengue and Zika. Annie Elong Ngono, et al. Annu Rev Immunol. ;36:279-308. PMC5910217, Figure 2

The interferon system. Following flaviviral infection, viral RNA is sensed by cellular pattern recognition receptors, including RLRs, which induce multiple transcription factors including the IRFs and NF-κB, leading to transcription of interferon. Interferon is secreted and binds the type I interferon receptor to activate the JAK-STAT signal transduction pathway. STAT1 and STAT2 are phosphorylated and form a heterodimer that joins IRF9 to form ISGF-3. The ISGF-3 complex then binds to ISREs in the genome to promote expression of ISGs. DENV may evade the interferon system by multiple mechanisms, including degradation of STAT2, blocking of STAT1 and STAT2 phosphorylation, suppression of STAT1 signaling, blocking of TBK1 phosphorylation, blocking of MAVS binding to RIG-I, induction of mitochondrial elongation linked to viral replication complexes, cleavage of mitochondrial fusion proteins, prevention of RIG-I translocation to mitochondria, binding of TRIM25, cleavage of STING, degradation of cGAS, and inactivation of host RNA-binding proteins. Abbreviations: ER, endoplasmic reticulum; IRF, interferon regulatory factor; ISGF, interferon-stimulated gene factor; ISRE, interferon-stimulated response element; MAVS, mitochondrial antiviral-signaling protein; RLR, RIG-I-like receptor; sfRNA, subgenomic flavivirus RNA; ssRNA, single-stranded RNA.

Candidate Homo sapiens genes, from OCR of the figure and alias matching: IFNAR2, IFNAR1, TYK2, JAK1, STAT2, MAVS, IRF9, CGAS, IRF3, IRF7
